MNXR181047: alcohol dehydrogenase [NAD(P)+]

Reaction: (2Z,6E)-farnesol (MNXM1107774) + NADP(+) (MNXM5) = (2E,6E)-farnesal (MNXM1368735) + H(+) (MNXM1) + NADPH (MNXM738702)
Mass and charge balanced.
Compounds:
- (2Z,6E)-farnesol (MNXM1107774; chebi:16774), C15H26O, charge 0, SMILES CC(C)=CCC/C(C)=C/CC/C(C)=C\CO
- NADP(+) (MNXM5; chebi:58349), C21H25N7O17P3, charge -3, SMILES NC(=O)C1=CC=C[N+]([C@@H]2O[C@H](COP(=O)([O-])OP(=O)([O-])OC[C@H]3O[C@@H](N4C=NC5=C4N=CN=C5N)[C@H](OP(=O)([O-])[O-])[C@@H]3O)[C@@H](O)[C@H]2O)=C1
- (2E,6E)-farnesal (MNXM1368735; chebi:15894), C15H24O, charge 0, SMILES CC(C)=CCC/C(C)=C/CC/C(C)=C/C=O
- H(+) (MNXM1; mnx:PROTON), H, charge 1, SMILES [H+]
- NADPH (MNXM738702; chebi:57783), C21H26N7O17P3, charge -4, SMILES NC(=O)C1=CN([C@@H]2O[C@H](COP(=O)([O-])OP(=O)([O-])OC[C@H]3O[C@@H](N4C=NC5=C4N=CN=C5N)[C@H](OP(=O)([O-])[O-])[C@@H]3O)[C@@H](O)[C@H]2O)C=CC1
EC numbers: 1.1.1.71 (alcohol dehydrogenase [NAD(P)(+)])

The same reaction in each source database:
- ModelSEED rxn35709 (alcohol dehydrogenase [NAD(P)+]; ALCOHOL-DEHYDROGENASE-NADP+-RXN.c.metaexp.2-CIS6-TRANS-FARNESOL_2-TRANS6-TRANS-FARNESAL_NADP_NADPH; alcohol dehydrogenase [NAD(P)]; alcohol:NAD(P)+ oxidoreductase; aldehyde reductase (NADPH/NADH); retinal reductase): NADP + 2-cis,6-trans-Farnesol = NADPH + H+ + 2-trans,6-trans-Farnesal
